Class: enzyme

Ligands:
1. VBY-825 (inhibitor, inhibition; pKi 8.3; human; PMID 20447439)
2. compound (R)-26 [PMID: 22686657] (inhibitor, inhibition; pKi 7.7; human; PMID 22686657)

Target: cathepsin F
Family: C1: Papain
Genes: human CTSF; mouse Ctsf; rat Ctsf